# adrenodoxin:NADP+ oxidoreductase
KEGG reaction R10159

[Equation]
2 Reduced adrenal ferredoxin + NADP+ + H+ <=> 2 Oxidized adrenal ferredoxin + NADPH

[Compounds]
- NADPH (C00005, C21H30N7O17P3)
- NADP+ (C00006, C21H29N7O17P3)
- H+ (C00080, H)
- Reduced adrenal ferredoxin (C00662)
- Oxidized adrenal ferredoxin (C00667)

[Substrate-product pairs]
- NADPH / NADP+ (RC00001)

[Enzymes]
- ferredoxin---NADP+ reductase (EC 1.18.1.2)
- adrenodoxin-NADP+ reductase (EC 1.18.1.6)

[Orthologs]
- ferredoxin/flavodoxin---NADP+ reductase (fpr, K00528): E. coli fpr

[Cross-references]
- RHEA: 42315
